Pathway: L-isoleucine biosynthesis
Organism: Cryptococcus neoformans (strain H99 / ATCC 208821 / CBS 10515 / FGSC 9487) (Cryptococcus neoformans var. grubii serotype A)

Class: Amino-acid biosynthesis

Sub-pathway: L-isoleucine from 2-oxobutanoate
Step 1 of 4: Acetolactate synthase, mitochondrial, gene ILV2, UniProt Q6SSJ3, EC 2.2.1.6
  2 pyruvate + H(+) = (2S)-2-acetolactate + CO2 [RHEA:25249]
  Cofactors: Mg(2+), thiamine diphosphate
  Location: Mitochondrion
